Pathway: 1-deoxy-D-xylulose 5-phosphate biosynthesis
Organism: Campylobacter jejuni (strain RM1221)

Class: Metabolic intermediate biosynthesis

Sub-pathway: 1-deoxy-D-xylulose 5-phosphate from D-glyceraldehyde 3-phosphate and pyruvate
Step 1 of 1: 1-deoxy-D-xylulose-5-phosphate synthase, gene dxs (CJE0366), UniProt Q5HWF0, EC 2.2.1.7
  D-glyceraldehyde 3-phosphate + pyruvate + H(+) = 1-deoxy-D-xylulose 5-phosphate + CO2 [RHEA:12605]
  Cofactors: Mg(2+), thiamine diphosphate
  Function: Catalyzes the acyloin condensation reaction between C atoms 2 and 3 of pyruvate and glyceraldehyde 3-phosphate to yield 1-deoxy-D-xylulose-5-phosphate (DXP).
  Evidence for the pathway: by sequence model
